# 3'-phosphoadenylylsulfate:galactosylceramide 3'-sulfotransferase
KEGG reaction R04017

Equation:
3'-Phosphoadenylyl sulfate + Galactosylceramide <=> Adenosine 3',5'-bisphosphate + Sulfatide

Compounds:
  3'-Phosphoadenylyl sulfate (C00053, C10H15N5O13P2S)
  Adenosine 3',5'-bisphosphate (C00054, C10H15N5O10P2)
  Galactosylceramide (C02686, C25H46NO8R)
  Sulfatide (C06125, C25H46NO11SR)

Substrate-product pairs:
  3'-Phosphoadenylyl sulfate / Adenosine 3',5'-bisphosphate (RC00007)
  Galactosylceramide / Sulfatide (RC00231)

Pathways:
  Sphingolipid metabolism (map00600)
  Metabolic pathways (map01100)

Modules:
  Sulfoglycolipids biosynthesis, ceramide/1-alkyl-2-acylglycerol => sulfatide/seminolipid (M00067)

Enzymes:
  galactosylceramide sulfotransferase (EC 2.8.2.11)

Orthologs:
  galactosylceramide sulfotransferase (GAL3ST1, K01019): human GAL3ST1

Comment:
  Same as: R06279

Cross-references:
  RHEA: 20616
